two-component system, chemotaxis family, response regulator PixH
KEGG ortholog K11523
Symbol: pixH

## Pathways
- Two-component system (map02020)

## Functional classification
- KEGG Orthology (KO) > Brite Hierarchies > Protein families: signaling and cellular processes > Two-component system
- KEGG Orthology (KO) > Brite Hierarchies > Protein families: signaling and cellular processes > Bacterial motility proteins
- Two-component system > CheA family > PixL-PixGH (positive phototaxis)
- Bacterial motility proteins > Pilus system > Positive phototactic motility proteins

## Genes in model organisms
- Synechocystis sp. PCC 6803: sll0039

## Cross-references
- COG: COG0784
- GO: 0000156

## References
- Yoshihara S and Ikeuchi M. Phototactic motility in the unicellular cyanobacterium Synechocystis sp. PCC 6803. Photochem Photobiol Sci 3:512-8 (2004) PMID:15170479 [Synechocystis]
